EC 2.4.2.8: hypoxanthine phosphoribosyltransferase (BRENDA) (part 3 of 13)

Substrates and products (continued):
- allopurinol + 5-phospho-alpha-D-ribose 1-diphosphate -> allopurinol ribonucleoside 5'-monophosphate + diphosphate (low activity); Homo sapiens [Keough 1999]
- GMP + diphosphate -> guanine + 5-phospho-alpha-D-ribose 1-diphosphate; Halobacterium salinarum, Haloferax volcanii [Stuer-Lauridsen 1998]
- guanine + 5-phospho-alpha-D-ribose 1-diphosphate -> GMP + diphosphate; Plasmodium chabaudi, Schizosaccharomyces pombe, Artemia sp., Leishmania donovani, Bos taurus, Plasmodium lophurae, Homo sapiens, Cricetulus griseus, Gallus gallus, Streptomyces cyanogenus, Saccharomyces cerevisiae, Rattus norvegicus, Mus musculus, Schistosoma mansoni, Giardia intestinalis, Giardia intestinalis Portland, Toxoplasma gondii, Plasmodium falciparum, Leishmania tarentolae, Thermus thermophilus, Thermus thermophilus HB8 / ATCC 27634 / DSM 579, Saccharolobus solfataricus, Saccharolobus solfataricus P2, Methanococcus voltae, Thermus thermophilus DSM 7039, Thermus thermophilus ATCC BAA-163 [Walter 1974, Nagy 1977, Montero 1991, Allen 1989, Lukens 1957, Schimandle 1987, Smithers 1984, Olsen 1978, Veres 1985, Ohe 1980, Schmidt 1979, Gutensohn 1976, Arnold 1971, Olsen 1974, Hughes 1975, Olsen 1977, Nussbaum 1981, Dovey 1986, Aldritt 1986, Yuan 1990, Muench 1977, Heroux 1999a, Heroux 1999b, Keough 1999, Sujay Subbayya 2000]
- guanine + 5-phospho-alpha-D-ribose 1-diphosphate -> GMP + diphosphate; further papers [Monzani 2002, Micheli 2002, Mbewe 2007, Kanagawa 2010, Gogia 2011, Hazleton 2012, Hansen 2014, Bowen 1996, Naesens 2013, Fateev 2018]
- guanine + 5-phospho-alpha-D-ribose 1-diphosphate -> GMP + diphosphate (binds hypoxanthine 67-times less effectively than guanine and 4-times less effectively than xanthine); Escherichia coli [Miller 1972]
- guanine + 5-phospho-alpha-D-ribose 1-diphosphate -> GMP + diphosphate (phosphoribosyltransferases for hypoxanthine and guanine are separate enzymes, and catalyse the 2 reactions with different specificities); Salmonella enterica subsp. enterica serovar Typhimurium, Escherichia coli [Hochstadt 1978]
- guanine + 5-phospho-alpha-D-ribose 1-diphosphate -> GMP + diphosphate (wild-type and chimeric mutant enzyme; product: modeling of GMP binding to the chimeric enzyme); Homo sapiens, Plasmodium falciparum [Gayathri 2008]
- guanine + 5-phospho-alpha-D-ribose 1-diphosphate -> GMP + diphosphate (wild-type enzyme, no activity with mutant F36L); Homo sapiens [Raman 2004]
- guanine + 5-phospho-alpha-D-ribose 1-diphosphate <=> GMP + diphosphate; Bos taurus, Leishmania donovani, Tritrichomonas suis, Toxoplasma gondii, Homo sapiens, Trypanosoma cruzi, Caldanaerobacter subterraneus subsp. tengcongensis [Flaks 1963, Jardim 1997, Munagala 1998a, Munagala 1998b, Shih 1998, Heroux 2000, Wang 2001, Lee 2001, Sauve 2003, You 2003, Zoref-Shani 2003, Chen 2003]
- guanine + 5-phospho-alpha-D-ribose 1-diphosphate <=> GMP + diphosphate (absolutely specific for guanine; product: diphosphate binds at Thr70, diphosphate-binding loop sequence: LTGA); Giardia intestinalis [Page 1999]
- guanine + 5-phospho-alpha-D-ribose 1-diphosphate <=> GMP + diphosphate (guanine is utilized more rapidly than hypoxanthine); Homo sapiens [Xu 1997]
- guanine + 5-phospho-alpha-D-ribose 1-diphosphate <=> GMP + diphosphate (low activity); Escherichia coli [Eng 2016]
- guanine + 5-phospho-alpha-D-ribose 1-diphosphate => GMP + diphosphate (hypoxanthine and guanine preferred substrates); Pyrococcus horikoshii [de Souza Dantas 2008]
- guanosine + 5-phospho-alpha-D-ribose 1-diphosphate <=> GMP + diphosphate (a freely reversible Mg2+-dependent conversion); Plasmodium falciparum [Ducati 2017]
- hypoxanthine + 5-phospho-alpha-D-ribose 1-diphosphate -> IMP + diphosphate; Plasmodium chabaudi, Schizosaccharomyces pombe, Artemia sp., Leishmania donovani, Bos taurus, Plasmodium lophurae, Homo sapiens, Cricetulus griseus, Gallus gallus, Streptomyces cyanogenus, Saccharomyces cerevisiae, Rattus norvegicus, Mus musculus, Schistosoma mansoni, Giardia intestinalis, Giardia intestinalis Portland, Toxoplasma gondii, Plasmodium falciparum, Leishmania tarentolae, Thermus thermophilus, Thermus thermophilus HB8 / ATCC 27634 / DSM 579, Saccharolobus solfataricus, Saccharolobus solfataricus P2, Methanococcus voltae [Walter 1974, Nagy 1977, Montero 1991, Allen 1989, Lukens 1957, Schimandle 1987, Smithers 1984, Olsen 1978, Veres 1985, Ohe 1980, Schmidt 1979, Gutensohn 1976, Arnold 1971, Olsen 1974, Hughes 1975, Olsen 1977, Nussbaum 1981, Dovey 1986, Aldritt 1986, Yuan 1990, Muench 1977, Heroux 1999a, Heroux 1999b, Keough 1999, Sujay Subbayya 2000]
- hypoxanthine + 5-phospho-alpha-D-ribose 1-diphosphate -> IMP + diphosphate; further papers [Monzani 2002, Micheli 2002, Mbewe 2007, Keebaugh 2007, Kanagawa 2010, Gogia 2011, Hansen 2014, Bowen 1996, Naesens 2013]
- hypoxanthine + 5-phospho-alpha-D-ribose 1-diphosphate -> IMP + diphosphate (best substrate); Thermus thermophilus, Thermus thermophilus DSM 7039, Thermus thermophilus ATCC BAA-163 [Fateev 2018]
- hypoxanthine + 5-phospho-alpha-D-ribose 1-diphosphate -> IMP + diphosphate (binding mechanism and structure of IMP occupying the diphosphate site, overview); Caldanaerobacter subterraneus subsp. tengcongensis [Chen 2005]
- hypoxanthine + 5-phospho-alpha-D-ribose 1-diphosphate -> IMP + diphosphate (binds hypoxanthine 67-times less effectively than guanine and 4-times less effectively than xanthine); Escherichia coli [Miller 1972]
- hypoxanthine + 5-phospho-alpha-D-ribose 1-diphosphate -> IMP + diphosphate (no activity with hypoxanthine); Giardia intestinalis [Page 1999]
- hypoxanthine + 5-phospho-alpha-D-ribose 1-diphosphate -> IMP + diphosphate (phosphoribosyltransferases for hypoxanthine and guanine are separate enzymes, and catalyse the 2 reactions with different specificities); Salmonella enterica subsp. enterica serovar Typhimurium, Escherichia coli [Hochstadt 1978]
- hypoxanthine + 5-phospho-alpha-D-ribose 1-diphosphate -> IMP + diphosphate (unlike the hypoxanthine-guanine phosphoribosyltransferase from other sources this enzyme binds hypoxanthine 67-times less effectively than guanine and 4-times less effectively than xanthine); Escherichia coli [Miller 1972]
- hypoxanthine + 5-phospho-alpha-D-ribose 1-diphosphate -> IMP + diphosphate (wild-type and chimeric mutant enzyme); Homo sapiens, Plasmodium falciparum [Gayathri 2008]
- hypoxanthine + 5-phospho-alpha-D-ribose 1-diphosphate -> IMP + diphosphate (wild-type enzyme, no activity with mutant F36L); Homo sapiens [Raman 2004]
- hypoxanthine + 5-phospho-alpha-D-ribose 1-diphosphate <=> IMP + diphosphate; Leishmania donovani, Tritrichomonas suis, Toxoplasma gondii, Homo sapiens, Trypanosoma cruzi [Jardim 1997, Munagala 1998b, Shih 1998, Heroux 2000, Wang 2001, Lee 2001, Sauve 2003, Zoref-Shani 2003]
- hypoxanthine + 5-phospho-alpha-D-ribose 1-diphosphate <=> IMP + diphosphate (2 assay methods); Bos taurus [Flaks 1963]
- hypoxanthine + 5-phospho-alpha-D-ribose 1-diphosphate <=> IMP + diphosphate (a freely reversible Mg2+-dependent conversion); Plasmodium falciparum [Ducati 2017]
- hypoxanthine + 5-phospho-alpha-D-ribose 1-diphosphate <=> IMP + diphosphate (equilibrium lies far in direction of IMP formation); Bos taurus, Homo sapiens [Flaks 1963, Xu 1997]
- hypoxanthine + 5-phospho-alpha-D-ribose 1-diphosphate <=> IMP + diphosphate (hypoxanthine is the preferred substrate); Caldanaerobacter subterraneus subsp. tengcongensis [Chen 2003]
- hypoxanthine + 5-phospho-alpha-D-ribose 1-diphosphate <=> IMP + diphosphate (most effective substrate; product: diphosphate is bound by Thr47); Tritrichomonas suis [Munagala 1998a]
- hypoxanthine + 5-phospho-alpha-D-ribose 1-diphosphate => IMP + diphosphate (hypoxanthine and guanine preferred substrates, continuous spectrophotometric enzyme assay, pH 7.5, 12 mM MgCl2, 40-70°C, 30 sec; product: Kd(diphosphate): 4.7 +/-0.1 mM, revealed by quenching of intrinsic fluorescence of the enzyme upon diphosphate-binding); Pyrococcus horikoshii [de Souza Dantas 2008]
- IMP + diphosphate -> hypoxanthine + 5-phospho-alpha-D-ribose 1-diphosphate; Halobacterium salinarum, Haloferax volcanii [Stuer-Lauridsen 1998]
- xanthine + 5-phospho-alpha-D-ribose 1-diphosphate -> ? + diphosphate (wild-type and chimeric mutant enzyme); Homo sapiens, Plasmodium falciparum [Gayathri 2008]
- xanthine + 5-phospho-alpha-D-ribose 1-diphosphate -> XMP + diphosphate; Salmonella enterica subsp. enterica serovar Typhimurium, Escherichia coli, Giardia intestinalis, Giardia intestinalis Portland, Toxoplasma gondii, Cryptosporidium parvum, Homo sapiens, Plasmodium falciparum, Saccharolobus solfataricus, Saccharolobus solfataricus P2 [Hochstadt 1978, Miller 1972, Aldritt 1986, Heroux 1999a, Heroux 1999b, Doyle 1998, Keough 1999, Gogia 2011, Hazleton 2012, Hansen 2014]
- xanthine + 5-phospho-alpha-D-ribose 1-diphosphate -> XMP + diphosphate (no activity); Bos taurus, Saccharomyces cerevisiae, Giardia intestinalis, Homo sapiens [Flaks 1963, Nussbaum 1981, Page 1999, Sujay Subbayya 2000]
- xanthine + 5-phospho-alpha-D-ribose 1-diphosphate -> XMP + diphosphate (poor substrate); Streptomyces cyanogenus [Ohe 1980]
- xanthine + 5-phospho-alpha-D-ribose 1-diphosphate -> XMP + diphosphate (recombinant chimeric mutant DS1); Homo sapiens, Plasmodium falciparum [Sujay Subbayya 2000]
- xanthine + 5-phospho-alpha-D-ribose 1-diphosphate -> XMP + diphosphate (the enzyme also performs the reaction of xanthine phosphoribosyltransferase, EC 2.4.2.22); Plasmodium falciparum [Mbewe 2007]
- xanthine + 5-phospho-alpha-D-ribose 1-diphosphate -> XMP + diphosphate (wild-type human enzyme does not accept xanthine as substrate, mutant F36L does catalyze the conversion of xanthine to XMP with a kcat much lower than those of hypoxanthine and guanine); Homo sapiens [Gogia 2011]
- xanthine + 5-phospho-alpha-D-ribose 1-diphosphate <=> XMP + diphosphate; Tritrichomonas suis, Plasmodium falciparum [Munagala 1998a, Munagala 1998b, Roy 2015a]
- xanthine + 5-phospho-alpha-D-ribose 1-diphosphate => XMP + diphosphate (low catalytic efficiency (kcat/KM), xanthine is not preferred but a usable substrate); Pyrococcus horikoshii [de Souza Dantas 2008]

Metals and ions:
- no activation by Ca2+; Plasmodium falciparum [Mbewe 2007]
- the enzyme is dependent on divalent cations; Zobellia galactanivorans [Acosta 2020]
- Co2+ (preferred metal ion); Zobellia galactanivorans [Acosta 2020]
- Mg2+; Schistosoma mansoni, Leishmania donovani, Cryptosporidium parvum, Homo sapiens, Plasmodium falciparum, Giardia intestinalis, Toxoplasma gondii, Trypanosoma cruzi, Caldanaerobacter subterraneus subsp. tengcongensis, Rattus norvegicus [Yuan 1990, Jardim 1997, Doyle 1998, Keough 1999, Page 1999, Sujay Subbayya 2000, Heroux 2000, Wang 2001, Medrano 2003, Wenck 2004, Chen 2003, Kalra 2007, Baranowska-Bosiacka 2009]
- Mg2+ (Km: 0.04-0.05 mM); Artemia sp. [Montero 1991]
- Mg2+ (a divalent cation is required for activity); Plasmodium falciparum, Homo sapiens [Keough 2009]
- Mg2+ (absolute requirement); Schizosaccharomyces pombe [Nagy 1977]
- Mg2+ (absolute requirement for Mg2+ or Mn2+); Salmonella enterica subsp. enterica serovar Typhimurium, Escherichia coli, Gallus gallus [Hochstadt 1978, Veres 1985]
- Mg2+ (activates); Plasmodium falciparum, Homo sapiens [Mbewe 2007, Gayathri 2008]
- Mg2+ (activating effect of Mn2+ is higher than that of Mg2+); Streptomyces cyanogenus [Ohe 1980]
- Mg2+ (at 12 mM); Trypanosoma cruzi [Butterworth 2004]
- Mg2+ (dependent on); Homo sapiens, Plasmodium falciparum [Deng 2010, Karnawat 2015, Roy 2015a, Ducati 2017]
- Mg2+ (dependent on, binding structures in presence of different inhibitors, overview); Escherichia coli [Eng 2016]
- Mg2+ (dependent on. Phosphate alone cannot activate the enzyme, magnesium ions are also required); Mycobacterium tuberculosis [Eng 2017]
- Mg2+ (maximal activity at: 0.5-1 mM MgCl2); Schizosaccharomyces pombe [Nagy 1977]
- Mg2+ (maximal activity at: 1 mM); Artemia sp. [Montero 1991]
- Mg2+ (maximal activity at: 1-10 mM); Saccharomyces cerevisiae [Schmidt 1979]
- Mg2+ (preferred metal ion); Zobellia galactanivorans [Acosta 2020]
- Mg2+ (required); Artemia sp., Bos taurus, Homo sapiens, Saccharomyces cerevisiae, Trypanosoma cruzi, Tritrichomonas suis, Plasmodium falciparum, Trypanosoma brucei brucei [Montero 1991, Flaks 1963, Olsen 1978, Schmidt 1979, Xu 1997, Lee 2001, Sauve 2003, Raman 2005, Keough 2005, Roy 2015b, Valsecchi 2016, Spacek 2017, Teran 2016]
- Mg2+ (required for activity); Mycobacterium tuberculosis [Patta 2015]
- Mg2+ (required for binding of 5-phospho-alpha-D-ribose 1-diphosphate, binding via side chains of Glu101 and Asp102 and water molecules in the apoenzyme, binding site structure); Caldanaerobacter subterraneus subsp. tengcongensis [Chen 2005]
- Mg2+ (required, binding structure, overview); Plasmodium falciparum [Roy 2016]
- Mg2+ (the presence of magnesium ions promotes the proper spatial orientation of the substrate); Thermus thermophilus [Fateev 2018]
- Mn2+ (Km: 0.015-0.020 mM); Artemia sp. [Montero 1991]
- Mn2+ (absolute requirement for Mg2+ or Mn2+); Salmonella enterica subsp. enterica serovar Typhimurium, Escherichia coli, Gallus gallus [Hochstadt 1978, Veres 1985]
- Mn2+ (activating effect of Mn2+ is higher than that of Mg2+); Streptomyces cyanogenus [Ohe 1980]
- Mn2+ (can replace Mg2+); Artemia sp. [Montero 1991]
- Zn2+ (activates, can replace Mg2+, Km: 0.066-0.075 mM); Artemia sp. [Montero 1991]

References:
[Walter 1974] Walter, R.D.; Koenigk, E. Hypoxanthine-guanine phosphoribosyltransferase and adenine phosphoribosyltransferase from Plasmodium chabaudi, purification and properties (1974), Tropenmed. Parasitol., 25, 227-235.
[Nagy 1977] Nagy, M.; Ribet, A.M. Purification and comparative study of adenine and guanine phosphoribosyltransferases from Schizosaccharomyces pombe (1977), Eur. J. Biochem., 77, 77-85.
[Montero 1991] Montero, C.; Llorente, P. Artemia purine phosphoribosyltransferases. Purification and characterization (1991), Biochem. J., 275, 327-334.
[Allen 1989] Allen, T.; Henschel, E.V.; Coons, T.; Cross, L.; Conley, J.; Ullman, B. Purification and characterization of the adenine phosphoribosyltransferase and hypoxanthine-guanine phosphoribosyltransferase activities from Leishmania donovani (1989), Mol. Biochem. Parasitol., 33, 273-281.
[Flaks 1963] Flaks, J.G. Nucleotide synthesis from 5-phosphoribosylpyrophosphate (1963), Methods Enzymol., 6, 136-158.
[Lukens 1957] Lukens, L.N.; Herrington, K.A. Enzymic formation of 6-mercaptopurine ribotide (1957), Biochim. Biophys. Acta, 24, 432-433.
[Schimandle 1987] Schimandle, C.M.; Mole, L.A.; Sherman, I.W. Purification of hypoxanthine-guanine phosphoribosyltransferase of Plasmodium lophurae (1987), Mol. Biochem. Parasitol., 23, 39-45.
[Smithers 1984] Smithers, G.W.; O'Sullivan, W.J. Hypoxanthine phosphoribosyltransferase from human brain: purification and partial characterization (1984), Biochem. Med., 32, 106-121.
[Olsen 1978] Olsen, A.S.; Milman, G. Hypoxanthine phosphoribosyltransferase from Chinese hamster brain and human erythrocytes (1978), Methods Enzymol., 51, 543-549.
[Hochstadt 1978] Hochstadt, J. Hypoxanthine phosphoribosyltransferase and guanine phosphoribosyltransferase from enteric bacteria (1978), Methods Enzymol., 51, 549-558.
[Veres 1985] Veres, G.; Monostori, E.; Rasko, I. Purification and characterisation of chicken brain hypoxanthine-guanine phosphoribosyltransferase (1985), FEBS Lett., 184, 299-303.
[Ohe 1980] Ohe, T.; Watanabe, Y. Purification and properties of hypoxanthine phosphoribosyltransferase from Streptomyces cyanogenus (1980), Agric. Biol. Chem., 44, 1999-2006.
[Schmidt 1979] Schmidt, R.; Wiegand, H.; Reichert, U. Purification and characterization of the hypoxanthine-guanine phosphoribosyltransferase from Saccharomyces cerevisiae (1979), Eur. J. Biochem., 93, 355-361.
[Gutensohn 1976] Gutensohn, W.; Huber, M.; Jahn, H. Facilitated purification of hypoxanthine phosphoribosyltransferase (1976), Hoppe-Seyler's Z. Physiol. Chem., 357, 1379-1385.
[Arnold 1971] Arnold, W.J.; Kelley, W.N. Human hypoxanthine-guanine phosphoribosyltransferase. Purification and subunit structure (1971), J. Biol. Chem., 246, 7398-7404.
[Olsen 1974] Olsen, A.S.; Milman, G. Chinese hamster hypoxanthine-guanine phosphoribosyltransferase. Purification, structural, and catalytic properties (1974), J. Biol. Chem., 249, 4030-4037.
[Hughes 1975] Hughes, S.H.; Wahl, G.M.; Capecchi, M.R. Purification and characterization of mouse hypoxanthine-guanine phosphoribosyltransferase (1975), J. Biol. Chem., 250, 120-126.
[Olsen 1977] Olsen, A.S.; Milman, G. Human hypoxanthine phosphoribosyltransferase. Purification and properties (1977), Biochemistry, 16, 2501-2505.
[Miller 1972] Miller, R.L.; Ramsey, G.A.; Krenitsky, T.A.; Elion, G.B. Guanine phosphoribosyltransferase from Escherichia coli, specificity and properties (1972), Biochemistry, 11, 4723-4731.
[Nussbaum 1981] Nussbaum, R.L.; Caskey, C.T. Purification and characterization of hypoxanthine-guanine phosphoribosyltransferase from Saccharomyces cerevisiae (1981), Biochemistry, 20, 4584-4590.
[Dovey 1986] Dovey, H.F.; McKerrow, J.H.; Aldritt, S.M.; Wang, C.C. Purification and characterization of hypoxanthine-guanine phosphoribosyltransferase from Schistosoma mansoni. A potential target for chemotherapy (1986), J. Biol. Chem., 261, 944-948.
[Aldritt 1986] Aldritt, S.M.; Wang, C.C. Purification and characterization of guanine phosphoribosyltransferase from Giardia lamblia (1986), J. Biol. Chem., 261, 8528-8533.
[Yuan 1990] Yuan, L.; Craig, S.P.; McKerrow, J.H.; Wang, C.C. The hypoxanthine-guanine phosphoribosyltransferase of Schistosoma mansoni. Further characterization and gene expression in Escherichia coli (1990), J. Biol. Chem., 265, 13528-13532.
[Muench 1977] Muench, H.; Yoshida, A. Purification and characterization of human hypoxanthine/guanine phosphoribosyltransferase (1977), Eur. J. Biochem., 76, 107-112.
[Heroux 1999a] Heroux, A.; White, E.L.; Ross, L.J.; Davis, R.L.; Borhani, D.W. Crystal structure of Toxoplasma gondii hypoxanthine-guanine phosphoribosyltransferase with XMP, pyrophosphate, and two Mg2+ Ions Bound: insights into the catalytic mechanism (1999), Biochemistry, 38, 14495-14506.
[Heroux 1999b] Heroux, A.; White, E.L.; Ross, L.J.; Borhani, D.W. Crystal structures of the Toxoplasma gondii hypoxanthine-guanine phosphoribosyltransferase-GMP and -IMP complexes: comparison of purine binding interactions with the XMP complex (1999), Biochemistry, 38, 14485-14494.
[Jardim 1997] Jardim, A.; Ullman, B. The conserved serine-tyrosine dipeptide in Leishmania donovani hypoxanthine-guanine phosphoribosyltransferase is essential for catalytic activity (1997), J. Biol. Chem., 272, 8967-8973.
[Xu 1997] Xu, Y.; Eads, J.; Sacchettini, J.C.; Grubmeyer, C. Kinetic mechanism of human hypoxanthine-guanine phosphoribosyltransferase: rapid phosphoribosyl transfer chemistry (1997), Biochemistry, 36, 3700-3712.
[Munagala 1998a] Munagala, N.R.; Chin, M.S.; Wang, C.C. Steady-state kinetics of the hypoxanthine-guanine-xanthine phosphoribosyltransferase from Tritrichomonas foetus: the role of threonine-47 (1998), Biochemistry, 37, 4045-4051.
[Doyle 1998] Doyle, P.S.; Kanaani, J.; Wang, C.C. Hypoxanthine, guanine, xanthine phosphoribosyltransferase activity in Cryptosporidium parvum (1998), Exp. Parasitol., 89, 9-15.
[Munagala 1998b] Munagala, N.R.; Wang, C.C. Altering the purine specificity of hypoxanthine-guanine-xanthine phosphoribosyltransferase from Tritrichomonas foetus by structure-based point mutations in the enzyme protein (1998), Biochemistry, 37, 16612-16619.
[Shih 1998] Shih, S.; Hwang, H.Y.; Carter, D.; Stenberg, P.; Ullman, B. Localization and targeting of the Leishmania donovani hypoxanthine-guanine phosphoribosyltransferase to the glycosome (1998), J. Biol. Chem., 273, 1534-1541.
[Keough 1999] Keough, D.T.; Ng, A.L.; Winzor, D.J.; Emmerson, B.T.; de Jersey, J. Purification and characterization of Plasmodium falciparum hypoxanthine-guanine-xanthine phosphoribosyltransferase and comparison with the human enzyme (1999), Mol. Biochem. Parasitol., 98, 29-41.
[Page 1999] Page, J.P.; Munagala, N.R.; Wang, C.C. Point mutations in the guanine phosphoribosyltransferase from Giardia lamblia modulate pyrophosphate binding and enzyme catalysis (1999), Eur. J. Biochem., 259, 565-571.
[Sujay Subbayya 2000] Sujay Subbayya, I.N.; Sukumaran, S.; Shivashankar, K.; Balaram, H. Unusual substrate specificity of a chimeric hypoxanthine-guanine phosphoribosyltransferase containing segments from the Plasmodium falciparum and human enzymes (2000), Biochem. Biophys. Res. Commun., 272, 596-602.
[Heroux 2000] Heroux, A.; White, E.L.; Ross, L.J.; Kuzin, A.P.; Borhani, D.W. Substrate deformation in a hypoxanthine-guanine phosphoribosyltransferase ternary complex: the structural basis for catalysis (2000), Structure Fold. Des., 8, 1309-1318.
[Wang 2001] Wang, F.; Shi, W.; Nieves, E.; Angeletti, R.H.; Schramm, V.L.; Grubmeyer, C. A transition-state analogue reduces protein dynamics in hypoxanthine-guanine phosphoribosyltransferase (2001), Biochemistry, 40, 8043-8054.
[Lee 2001] Lee, C.C.; Medrano, F.J.; Craig, S.P., 3rd; Eakin, A.E. Investigation of the functional role of active site loop II in a hypoxanthine phosphoribosyltransferase (2001), Biochim. Biophys. Acta, 1537, 63-70.
[Monzani 2002] Monzani, P.S.; Alfonzo, J.D.; Simpson, L.; Oliva, G.; Thiemann, O.H. Cloning, characterization and preliminary crystallographic analysis of Leishmania hypoxanthine-guanine phosphoribosyltransferase (2002), Biochim. Biophys. Acta, 1598, 3-9.
[Micheli 2002] Micheli, V.; Gathof, B.S.; Rocchigiani, M.; Jacomelli, G.; Sestini, S.; Peruzzi, L.; Notarantonio, L.; Cerboni, B.; Hayek, G.; Pompucci, G. Biochemical and molecular study of mentally retarded patient with partial deficiency of hypoxanthine-guanine phosphoribosyltransferase (2002), Biochim. Biophys. Acta, 1587, 45-52.
[Sauve 2003] Sauve, A.A.; Cahill, S.M.; Zech, S.G.; Basso, L.A.; Lewandowicz, A.; Santos, D.S.; Grubmeyer, C.; Evans, G.B.; Furneaux, R.H.; Tyler, P.C.; McDermott, A.; Girvin, M.E.; Schramm, V.L. Ionic States of Substrates and Transition State Analogues at the Catalytic Sites of N-Ribosyltransferases (2003), Biochemistry, 42, 5694-5705.
[You 2003] You, D.; Chen, Q.; Liang, Y.; An, J.; Li, R.; Gu, X.; Luo, M.; Su, X.D. Protein preparation, crystallization and preliminary X-ray crystallographic studies of a thermostable hypoxanthine-guanine phosphoribosyltransferase from Thermoanaerobacter tengcongensis (2003), Acta Crystallogr. Sect. D, 59, 1863-1865.
[Raman 2004] Raman, J.; Sumathy, K.; Anand, R.P.; Balaram, H. A non-active site mutation in human hypoxanthine guanine phosphoribosyltransferase expands substrate specificity (2004), Arch. Biochem. Biophys., 427, 116-122.
[Medrano 2003] Medrano, F.J.; Wenck, M.A.; Eakin, A.E.; Craig, S.P., 3rd Functional roles for amino acids in active site loop II of a hypoxanthine phosphoribosyltransferase (2003), Biochim. Biophys. Acta, 1650, 105-116.
[Butterworth 2004] Butterworth, A.C.; Medrano, F.J.; Eakin, A.E.; Craig, S.P., 3rd Saturation mutagenesis, complement selection, and steady-state kinetic studies illuminate the roles of invariant residues in active site loop I of the hypoxanthine phosphoribosyltransferase from Trypanosoma cruzi (2004), Biochim. Biophys. Acta, 1699, 87-94.
[Wenck 2004] Wenck, M.A.; Medrano, F.J.; Eakin, A.E.; Craig, S.P. Steady-state kinetics of the hypoxanthine phosphoribosyltransferase from Trypanosoma cruzi (2004), Biochim. Biophys. Acta, 1700, 11-18.
[Raman 2005] Raman, J.; Ashok, C.S.; Subbayya, S.I.; Anand, R.P.; Selvi, S.T.; Balaram, H. Plasmodium falciparum hypoxanthine guanine phosphoribosyltransferase. Stability studies on the product-activated enzyme (2005), FEBS J., 272, 1900-1911.
[Chen 2005] Chen, Q.; Liang, Y.; Su, X.; Gu, X.; Zheng, X.; Luo, M. Alternative IMP binding in feedback inhibition of hypoxanthine-guanine phosphoribosyltransferase from Thermoanaerobacter tengcongensis (2005), J. Mol. Biol., 348, 1199-1210.
[Keough 2005] Keough, D.T.; Brereton, I.M.; de Jersey, J.; Guddat, L.W. The crystal structure of free human hypoxanthine-guanine phosphoribosyltransferase reveals extensive conformational plasticity throughout the catalytic cycle (2005), J. Mol. Biol., 351, 170-181.
[Zoref-Shani 2003] Zoref-Shani, E.; Bromberg, Y.; Hirsch, J.; Feinstein, S.; Frishberg, Y.; Sperling, O. A novel point mutation (I137T) in the conserved 5-phosphoribosyl-1-pyrophosphate binding motif of hypoxanthine-guanine phosphoribosyltransferase (HPRTJerusalem) in a variant of Lesch-Nyhan syndrome (2003), Mol. Genet. Metab., 78, 158-161.
[Chen 2003] Chen, Q.; You, D.; Hu, M.; Gu, X.; Luo, M.; Lu, S. Cloning, purification, and characterization of thermostable hypoxanthine-guanine phosphoribosyltransferase from Thermoanaerobacter tengcongensis (2003), Protein Expr. Purif., 32, 239-245.
[Kalra 2007] Kalra, S.; Paul, M.K.; Balaram, H.; Mukhopadhyay, A.K. Application of HPLC to study the kinetics of a branched bi-enzyme system consisting of hypoxanthine-guanine phosphoribosyltransferase and xanthine oxidase - an important biochemical system to evaluate the efficiency of the anticancer drug 6-mercaptopurine (2007), J. Chromatogr. B, 850, 7-14.
[Mbewe 2007] Mbewe, B.; Chibale, K.; McIntosh, D.B. Purification of human malaria parasite hypoxanthine guanine xanthine phosphoribosyltransferase (HGXPRT) using immobilized Reactive Red 120 (2007), Protein Expr. Purif., 52, 153-158.
[de Souza Dantas 2008] de Souza Dantas, D.; Ramos Dos Santos, C.; Guimaraes Pereira, G.A.; Medrano, F.J. Biochemical and structural characterization of the hypoxanthine-guanine-xanthine phosphoribosyltransferase from Pyrococcus horikoshii (2008), Biochim. Biophys. Acta, 1784, 953-960.
[Keebaugh 2007] Keebaugh, A.C.; Sullivan, R.T.; Thomas, J.W. Gene duplication and inactivation in the HPRT gene family (2007), Genomics, 89, 134-142.
[Deng 2010] Deng, H.; Callender, R.; Schramm, V.L.; Grubmeyer, C. Pyrophosphate activation in hypoxanthine-guanine phosphoribosyltransferase with transition state analogue (2010), Biochemistry, 49, 2705-2714.
[Keough 2009] Keough, D.T.; Hockova, D.; Holy, A.; Naesens, L.M.; Skinner-Adams, T.S.; Jersey, J.; Guddat, L.W. Inhibition of hypoxanthine-guanine phosphoribosyltransferase by acyclic nucleoside phosphonates: a new class of antimalarial therapeutics (2009), J. Med. Chem., 52, 4391-4399.
[Gayathri 2008] Gayathri, P.; Sujay Subbayya, I.; Ashok, C.; Senthamizh Selvi, T.; Balaram, H.; Murthy, M. Crystal structure of a chimera of human and Plasmodium falciparum hypoxanthine guanine phosphoribosyltransferases provides insights into oligomerization (2008), Proteins, 73, 1010-1020.
[Baranowska-Bosiacka 2009] Baranowska-Bosiacka, I.; Dziedziejko, V.; Safranow, K.; Gutowska, I.; Marchlewicz, M.; Dolegowska, B.; Rac, M.E.; Wiszniewska, B.; Chlubek, D. Inhibition of erythrocyte phosphoribosyltransferases (APRT and HPRT) by Pb2+: a potential mechanism of lead toxicity (2009), Toxicology, 259, 77-83.
[Kanagawa 2010] Kanagawa, M.; Baba, S.; Ebihara, A.; Shinkai, A.; Hirotsu, K.; Mega, R.; Kim, K.; Kuramitsu, S.; Sampei, G.; Kawai, G. Structures of hypoxanthine-guanine phosphoribosyltransferase (TTHA0220) from Thermus thermophilus HB8 (2010), Acta Crystallogr. Sect. F, 66, 893-898.
[Gogia 2011] Gogia, S.; Balaram, H.; Puranik, M. Hypoxanthine guanine phosphoribosyltransferase distorts the purine ring of nucleotide substrates and perturbs the pKa of bound xanthosine monophosphate (2011), Biochemistry, 50, 4184-4193.
[Hazleton 2012] Hazleton, K.Z.; Ho, M.C.; Cassera, M.B.; Clinch, K.; Crump, D.R.; Rosario, I.; Merino, E.F.; Almo, S.C.; Tyler, P.C.; Schramm, V.L. Acyclic immucillin phosphonates: second-generation inhibitors of Plasmodium falciparum hypoxanthine-guanine-xanthine phosphoribosyltransferase (2012), Chem. Biol., 19, 721-730.
[Hansen 2014] Hansen, M.R.; Jensen, K.S.; Rasmussen, M.S.; Christoffersen, S.; Kadziola, A.; Jensen, K.F. Specificities and pH profiles of adenine and hypoxanthine-guanine-xanthine phosphoribosyltransferases (nucleotide synthases) of the thermoacidophile archaeon Sulfolobus solfataricus (2014), Extremophiles, 18, 179-187.
[Bowen 1996] Bowen, T.L.; Lin, W.C.; Whitman, W.B. Characterization of guanine and hypoxanthine phosphoribosyltransferases in Methanococcus voltae (1996), J. Bacteriol., 178, 2521-2526.
[Stuer-Lauridsen 1998] Stuer-Lauridsen, B.; Nygaard, P. Purine salvage in two halophilic archaea: characterization of salvage pathways and isolation of mutants resistant to purine analogs (1998), J. Bacteriol., 180, 457-463.
[Karnawat 2015] Karnawat, V.; Gogia, S.; Balaram, H.; Puranik, M. Differential distortion of purine substrates by human and Plasmodium falciparum hypoxanthine-guanine phosphoribosyltransferase to catalyse the formation of mononucleotides (2015), ChemPhysChem, 16, 2172-2181.
[Roy 2015a] Roy, S.; Nagappa, L.K.; Prahladarao, V.S.; Balaram, H. Kinetic mechanism of Plasmodium falciparum hypoxanthine-guanine-xanthine phosphoribosyltransferase (2015), Mol. Biochem. Parasitol., 204, 111-120.
[Roy 2015b] Roy, S.; Karmakar, T.; Prahlada Rao, V.S.; Nagappa, L.K.; Balasubramanian, S.; Balaram, H. Slow ligand-induced conformational switch increases the catalytic rate in Plasmodium falciparum hypoxanthine guanine xanthine phosphoribosyltransferase (2015), Mol. Biosyst., 11, 1410-1424.
[Naesens 2013] Naesens, L.; Guddat, L.W.; Keough, D.T.; van Kuilenburg, A.B.; Meijer, J.; Vande Voorde, J.; Balzarini, J. Role of human hypoxanthine guanine phosphoribosyltransferase in activation of the antiviral agent T-705 (favipiravir) (2013), Mol. Pharmacol., 84, 615-629.
[Patta 2015] Patta, P.; Martinelli, L.; Rotta, M.; Abbadi, B.; Santos, D.; Basso, L. Mode of action of recombinant hypoxanthine-guanine phosphoribosyltransferase from Mycobacterium tuberculosis (2015), RSC Adv., 5, 74671-74683.
[Fateev 2018] Fateev, I.V.; Sinitsina, E.V.; Bikanasova, A.U.; Kostromina, M.A.; Tuzova, E.S.; Esipova, L.V.; Muravyova, T.I.; Kayushin, A.L.; Konstantinova, I.D.; Esipov, R.S. Thermophilic phosphoribosyltransferases Thermus thermophilus HB27 in nucleotide synthesis (2018), Beilstein J. Org. Chem., 14, 3098-3105 .
[Ducati 2017] Ducati, R.G.; Firestone, R.S.; Schramm, V.L. Kinetic isotope effects and transition state structure for hypoxanthine-guanine-xanthine phosphoribosyltransferase from Plasmodium falciparum (2017), Biochemistry, 56, 6368-6376 .
[Valsecchi 2016] Valsecchi, W.M.; Cousido-Siah, A.; Defelipe, L.A.; Mitschler, A.; Podjarny, A.; Santos, J.; Delfino, J.M. The role of the C-terminal region on the oligomeric state and enzymatic activity of Trypanosoma cruzi hypoxanthine phosphoribosyl transferase (2016), Biochim. Biophys. Acta, 1864, 655-666 .
[Eng 2017] Eng, W.S.; Keough, D.T.; Hockova, D.; Winzor, D.J.; Guddat, L.W. Oligomeric state of hypoxanthine-guanine phosphoribosyltransferase from Mycobacterium tuberculosis (2017), Biochimie, 135, 6-14 .
[Eng 2016] Eng, W.; Hockova, D.; Spacek, P.; Baszczynski, O.; Janeba, Z.; Naesens, L.; Keough, D.; Guddat, L. Crystal structures of acyclic nucleoside phosphonates in complex with Escherichia coli hypoxanthine phosphoribosyltransferase (2016), ChemistrySelect, 1, 6267-6276 .
[Acosta 2020] Acosta, J.; Del Arco, J.; Del Pozo, M.L.; Herrera-Tapias, B.; Clemente-Suarez, V.J.; Berenguer, J.; Hidalgo, A.; Fernandez-Lucas, J. Hypoxanthine-guanine phosphoribosyltransferase/adenylate kinase from Zobellia galactanivorans a bifunctional catalyst for the synthesis of nucleoside-5-mono-, di- and triphosphates (2020), Front. Bioeng. Biotechnol., 8, 677 .
[Spacek 2017] Spacek, P.; Keough, D.T.; Chavchich, M.; Dracinsky, M.; Janeba, Z.; Naesens, L.; Edstein, M.D.; Guddat, L.W.; Hockova, D. Synthesis and evaluation of asymmetric acyclic nucleoside bisphosphonates as inhibitors of Plasmodium falciparum and human hypoxanthine-guanine-(xanthine) phosphoribosyltransferase (2017), J. Med. Chem., 60, 7539-7554 .
[Roy 2016] Roy, S.; Karmakar, T.; Nagappa, L.K.; Prahlada Rao, V.S.; Balasubramanian, S.; Balaram, H. Role of W181 in modulating kinetic properties of Plasmodium falciparum hypoxanthine guanine xanthine phosphoribosyltransferase (2016), Proteins, 84, 1658-1669 .
[Teran 2016] Teran, D.; Hockova, D.; Cesnek, M.; Zikova, A.; Naesens, L.; Keough, D.T.; Guddat, L.W. Crystal structures and inhibition of Trypanosoma brucei hypoxanthine-guanine phosphoribosyltransferase (2016), Sci. Rep., 6, 35894 .